Pathway: L-valine biosynthesis
Organism: Burkholderia pseudomallei (strain 668)

Class: Amino-acid biosynthesis

Sub-pathway: L-valine from pyruvate
Step 2 of 4: Ketol-acid reductoisomerase (NADP(+)), gene ilvC (BURPS668_1276), UniProt A3N7K4, EC 1.1.1.86
  (2R)-2,3-dihydroxy-3-methylbutanoate + NADP(+) = (2S)-2-acetolactate + NADPH + H(+) [RHEA:22068]
  (2R,3R)-2,3-dihydroxy-3-methylpentanoate + NADP(+) = (S)-2-ethyl-2-hydroxy-3-oxobutanoate + NADPH + H(+) [RHEA:13493]
  Cofactors: Mg(2+)
  Evidence for the pathway: by sequence model
Step 3 of 4: Dihydroxy-acid dehydratase, gene ilvD (BURPS668_1020), UniProt A3N6U9, EC 4.2.1.9
  (2R)-2,3-dihydroxy-3-methylbutanoate => 3-methyl-2-oxobutanoate + H2O [RHEA:24809]
  (2R,3R)-2,3-dihydroxy-3-methylpentanoate => (S)-3-methyl-2-oxopentanoate + H2O [RHEA:27694]
  Cofactors: [2Fe-2S] cluster, Mg(2+)
  Function: Functions in the biosynthesis of branched-chain amino acids. Catalyzes the dehydration of (2R,3R)-2,3-dihydroxy-3-methylpentanoate (2,3-dihydroxy-3-methylvalerate) into 2-oxo-3-methylpentanoate (2-oxo-3-methylvalerate) and of (2R)-2,3-dihydroxy-3-methylbutanoate (2,3-dihydroxyisovalerate) into 2-oxo-3-methylbutanoate (2-oxoisovalerate), the penultimate precursor to L-isoleucine and L-valine, respectively.
  Evidence for the pathway: by sequence model
